5-hexenoyl-[ACP] (cpd42154) in ModelSEED biochemistry

Formed in:
- O2 + 2 H+ + Hexanoyl-ACP + 2 reduced [2Fe-2S]-[ferredoxin] <=> 2 H2O + 2 oxidized [2Fe-2S]-[ferredoxin] + 5-hexenoyl-[ACP] (rxn52312)
Consumed in:
- O2 + 2 H+ + 2 reduced [2Fe-2S]-[ferredoxin] + 5-hexenoyl-[ACP] <=> 2 H2O + 2 oxidized [2Fe-2S]-[ferredoxin] + 5-hexynoyl-[ACP] (rxn52311)